Organism: Homo sapiens

Regulation collected from pathway and interaction resources:
1. NAB1 (NGFI-A-binding protein 1) inhibits [this gene product] [HINT, HPRD, Lit-BM-17, SPIKE; PMID 19374776, 33961781, 7624335, 12384981]
2. NAB2 (NGFI-A-binding protein 2) inhibits [this gene product] [HINT, HPRD, SPIKE, Wang; PMID 19374776, 20690147, 8668170, 12384981]
3. RELA (Transcription factor p65) activates [this gene product] [HINT, HPRD, InnateDB, NetPath, SIGNOR; PMID 10671503, 19837667, 19915002]
4. JUN (Transcription factor Jun) activates [this gene product] [HINT, HPRD, Wang; PMID 11278640, 19374776]
5. MAPK1 (Mitogen-activated protein kinase 1) activates [this gene product] [Cui2007, HINT, KEGG, Wang; PMID 19374776, 20690147]
6. APEX1 (DNA repair nuclease/redox regulator APEX1) activates [this gene product] [SPIKE; PMID 19180539]
7. CSNK2A1 (Casein kinase II subunit alpha) inhibits [this gene product] [HPRD, HPRD-phos, PhosphoPoint, PhosphoSite, SIGNOR, iPTMnet, phosphoELM; PMID 8662759]
8. CSNK2A2 (Casein kinase II subunit alpha') acts on [this gene product] [HPRD, PhosphoPoint, PhosphoSite, phosphoELM; PMID 8662759]
9. GNRH1 (Progonadoliberin-1) activates [this gene product] [SIGNOR; PMID 19106114]
10. NFKB1+RELA complex activates [this gene product] [SIGNOR; PMID 10671503]
11. PRKDC (DNA-dependent protein kinase catalytic subunit) acts on [this gene product] [PhosphoSite, REACH; PMID 34562454]
12. SNAI1 (Zinc finger protein SNAI1) inhibits [this gene product] [SPIKE, Wang; PMID 20121949]
13. STAT3 (Signal transducer and activator of transcription 3) activates [this gene product] [SPIKE; PMID 17129668]
14. Signalling regulators without a cited paper, each activates [this gene product]: ATF3, E2F1, ELK1, GDF15, HGF, IL1B, MAPK3, NR3C1, PLCG1, PLD1 [Wang]; EPHB2 [KEGG]
15. ELK1 (ETS domain-containing protein Elk-1) induces transcription of [this gene product] [DoRothEA-A, DoRothEA-reviews, ExTRI, FANTOM4, HTRI, HTRIdb, KEGG, NTNU.Curated, ReMap, RegNetwork, TRED, DoRothEA confidence A; PMID 10194767, 10329706, 11739517, 12374773, 15449318, 16840354, 17967787, 18434015, 18814180, 19417216, 21257751, 21791614, 22593802, 23059951]
16. [this gene product] ([this gene product]) represses transcription of [this gene product] [ENCODE-proximal, ExTRI, GOA, NTNU.Curated, PAZAR, ReMap, DoRothEA confidence B; PMID 10399797, 10826704, 15225550, 19365618, 20018936, 22053691, 7609158, 8349585, 9282327]
17. SRF (Serum response factor) induces transcription of [this gene product] [DoRothEA-A, ENCODE-proximal, ExTRI, FANTOM4, HOCOMOCO, HTRI, HTRIdb, JASPAR, KEGG, KEGG-MEDICUS, NTNU.Curated, PAZAR, Pavlidis2021, ReMap, DoRothEA confidence A; PMID 10329706, 11739517, 12760745, 15449318, 16456537, 16497989, 17967787, 18446785]
18. SP1 (Transcription factor Sp1) induces transcription of [this gene product] [ExTRI, NTNU.Curated, RegNetwork, TRED, TRRUST, DoRothEA confidence A; PMID 10082539, 10826704, 12637574, 18044710, 20427719, 8349585, 9282327]
19. NFKB1 complex represses transcription of [this gene product] [ExTRI, TFactS, TRRUST; PMID 10399797, 17967787, 19276347, 19837667, 20427719, 21983014]
20. NFKB1+NFKB2 complex represses transcription of [this gene product] [ExTRI, TFactS, TRRUST; PMID 10399797, 17967787, 19276347, 19837667, 20427719, 21983014]
21. NFKB1+REL complex represses transcription of [this gene product] [ExTRI, TFactS, TRRUST; PMID 10399797, 17967787, 19276347, 19837667, 20427719, 21983014]
22. NFKB1+RELA complex represses transcription of [this gene product] [ExTRI, TFactS, TRRUST; PMID 10399797, 17967787, 19276347, 19837667, 20427719, 21983014]
23. NFKB1+RELB complex represses transcription of [this gene product] [ExTRI, TFactS, TRRUST; PMID 10399797, 17967787, 19276347, 19837667, 20427719, 21983014]
24. NFKB2 complex represses transcription of [this gene product] [ExTRI, TFactS, TRRUST; PMID 10399797, 17967787, 19276347, 19837667, 20427719, 21983014]
25. NFKB2+REL complex represses transcription of [this gene product] [ExTRI, TFactS, TRRUST; PMID 10399797, 17967787, 19276347, 19837667, 20427719, 21983014]
26. NFKB2+RELA complex represses transcription of [this gene product] [ExTRI, TFactS, TRRUST; PMID 10399797, 17967787, 19276347, 19837667, 20427719, 21983014]
27. NFKB2+RELB complex represses transcription of [this gene product] [ExTRI, TFactS, TRRUST; PMID 10399797, 17967787, 19276347, 19837667, 20427719, 21983014]
28. REL complex represses transcription of [this gene product] [ExTRI, TFactS, TRRUST; PMID 10399797, 17967787, 19276347, 19837667, 20427719, 21983014]
29. RELA complex represses transcription of [this gene product] [ExTRI, TFactS, TRRUST; PMID 10399797, 17967787, 19276347, 19837667, 20427719, 21983014]
30. RELA+RELB complex represses transcription of [this gene product] [ExTRI, TFactS, TRRUST; PMID 10399797, 17967787, 19276347, 19837667, 20427719, 21983014]
31. RELB complex represses transcription of [this gene product] [ExTRI, TFactS, TRRUST; PMID 10399797, 17967787, 19276347, 19837667, 20427719, 21983014]
32. REL+RELA complex represses transcription of [this gene product] [ExTRI, TFactS, TRRUST; PMID 10399797, 17967787, 19276347, 19837667, 20427719, 21983014]
33. REL+RELB complex represses transcription of [this gene product] [ExTRI, TFactS, TRRUST; PMID 10399797, 17967787, 19276347, 19837667, 20427719, 21983014]
34. CREB1 (Cyclic AMP-responsive element-binding protein 1) induces transcription of [this gene product] [ExTRI, FANTOM4, KEGG-MEDICUS, NTNU.Curated, RegNetwork, TRED, DoRothEA confidence A; PMID 10391889, 16497989, 17631291, 18718863, 18814180]
35. RELA (Transcription factor p65) represses transcription of [this gene product] [ExTRI, TFactS, TRRUST, DoRothEA confidence A; PMID 15616591, 19276347, 20427719, 21983014]
36. ELK4 (ETS domain-containing protein Elk-4) induces transcription of [this gene product] [ENCODE-proximal, ExTRI, JASPAR, KEGG, NTNU.Curated, DoRothEA confidence C; PMID 10194767, 14770179, 23063436]
37. TP53 (Cellular tumor antigen p53) induces transcription of [this gene product] [ExTRI, NTNU.Curated, RegNetwork, TRED, TRRUST, DoRothEA confidence A; PMID 15548700, 16990849, 20190820]
38. WT1 (Wilms tumor protein) represses transcription of [this gene product] [ExTRI, NTNU.Curated, RegNetwork, TRED, DoRothEA confidence D; PMID 7609158, 7926762, 8530399]
39. ATF5 (Cyclic AMP-dependent transcription factor ATF-5) induces transcription of [this gene product] [ExTRI, NTNU.Curated, TRRUST, DoRothEA confidence D; PMID 19531563, 21791614]
40. E2F1 (Transcription factor E2F1) induces transcription of [this gene product] [ExTRI, GEREDB, NTNU.Curated, TFactS, DoRothEA confidence D; PMID 19276347, 24619556]
41. ELK3 (ETS domain-containing protein Elk-3) represses transcription of [this gene product] [ExTRI, NTNU.Curated; PMID 11566878, 23063436]
42. ETS1 (Protein C-ets-1) induces transcription of [this gene product] [DoRothEA-A, ENCODE-proximal, HTRI, HTRIdb, KEGG, PAZAR, RegNetwork, TFactS, TRED, TRRUST, DoRothEA confidence A; PMID 19074849, 9207063]
43. FOXO1 (Forkhead box protein O1) represses transcription of [this gene product] [ExTRI, GEREDB, NTNU.Curated, TRRUST, DoRothEA confidence D; PMID 18844239, 22865884]
44. NR0B2 (Nuclear receptor subfamily 0 group B member 2) represses transcription of [this gene product] [ExTRI, NTNU.Curated; PMID 21725089, 24619556]
45. POU4F1 (POU domain, class 4, transcription factor 1) induces transcription of [this gene product] [GEREDB, GOA; PMID 10640682, 12934100]
46. ARX (Homeobox protein ARX) induces transcription of [this gene product] [NTNU.Curated; PMID 22355284]
47. ATF1 (Cyclic AMP-dependent transcription factor ATF-1) induces transcription of [this gene product] [ExTRI, JASPAR, NTNU.Curated, RegNetwork, SIGNOR, TRED, DoRothEA confidence C; PMID 10391889]
48. ATF2 (Cyclic AMP-dependent transcription factor ATF-2) induces transcription of [this gene product] [ExTRI, IntAct, KEGG-MEDICUS, NTNU.Curated, DoRothEA confidence D; PMID 15640148]
49. ATF3 (Cyclic AMP-dependent transcription factor ATF-3) induces transcription of [this gene product] [ExTRI, NTNU.Curated; PMID 22390138]
50. BMAL1 (Basic helix-loop-helix ARNT-like protein 1) induces transcription of [this gene product] [Pavlidis2021; PMID 26471974]
51. BRCA1 (Breast cancer type 1 susceptibility protein) induces transcription of [this gene product] [TRRUST; PMID 20103632]
52. DMTF1 (Cyclin-D-binding Myb-like transcription factor 1) induces transcription of [this gene product] [GOA, Pavlidis2021, SIGNOR; PMID 19816943]
53. EID1 (EP300-interacting inhibitor of differentiation 1) induces transcription of [this gene product] [NTNU.Curated; PMID 24619556]
54. ELF3 (ETS-related transcription factor Elf-3) induces transcription of [this gene product] [ExTRI, GEREDB, NTNU.Curated; PMID 19074849]
55. ETS2 (Protein C-ets-2) induces transcription of [this gene product] [KEGG, RegNetwork, TRED, TRRUST, DoRothEA confidence A; PMID 9207063]
56. HDAC1 (Histone deacetylase 1) represses transcription of [this gene product] [SIGNOR, TRRUST; PMID 21983014]
57. HLX (H2.0-like homeobox protein) represses transcription of [this gene product] [SIGNOR; PMID 20008130]
58. HNF4A (Hepatocyte nuclear factor 4-alpha) induces transcription of [this gene product] [ExTRI, NTNU.Curated; PMID 21725089]
59. ID3 (DNA-binding protein inhibitor ID-3) represses transcription of [this gene product] [ExTRI, NTNU.Curated; PMID 23523789]
60. IRX1 (Iroquois-class homeodomain protein IRX-1) represses transcription of [this gene product] [SIGNOR; PMID 20440264]
61. KLF5 (Krueppel-like factor 5) induces transcription of [this gene product] [NTNU.Curated; PMID 16102021]
62. MAML1 (Mastermind-like protein 1) induces transcription of [this gene product] [TRRUST; PMID 23029358]
63. NAB2 (NGFI-A-binding protein 2) represses transcription of [this gene product] [SIGNOR; PMID 20506119]
64. NFKB1 (Nuclear factor NF-kappa-B p105 subunit) represses transcription of [this gene product] [TRRUST, DoRothEA confidence D; PMID 21983014]
65. NKX2-3 (Homeobox protein Nkx-2.3) induces transcription of [this gene product] [TRRUST, DoRothEA confidence D; PMID 21968973]
66. PLAG1 (Zinc finger protein PLAG1) induces transcription of [this gene product] [ExTRI, NTNU.Curated; PMID 21858056]
67. PPARG (Peroxisome proliferator-activated receptor gamma) induces transcription of [this gene product] [ExTRI, NTNU.Curated; PMID 15023995]
68. RBMX (RNA-binding motif protein, X chromosome) represses transcription of [this gene product] [TRRUST; PMID 16707624]
69. STAT3 (Signal transducer and activator of transcription 3) induces transcription of [this gene product] [Pavlidis2021; PMID 25012664]
70. TCF7L2 (Transcription factor 7-like 2) represses transcription of [this gene product] [NTNU.Curated; PMID 18798221]
71. YY1 (Transcriptional repressor protein YY1) induces transcription of [this gene product] [ExTRI, NTNU.Curated; PMID 18446785]
72. Transcription factors without a cited paper, each induces transcription of [this gene product]: ATF4, ATF6B, CREB3L1, CREB3L2, CREB3L3, CREB3L4, CREB5 [KEGG-MEDICUS]; CREB3 [KEGG, KEGG-MEDICUS]
73. hsa-miR-124-3p targets the mRNA of [this gene product] [miRTarBase; PMID 27569005]
74. hsa-miR-125a-3p targets the mRNA of [this gene product] [ncRDeathDB; PMID 25725290]
75. hsa-miR-152-3p targets the mRNA of [this gene product] [ncRDeathDB; PMID 25650716]
76. hsa-miR-152-5p targets the mRNA of [this gene product] [ncRDeathDB; PMID 25650716]
77. hsa-miR-183 targets the mRNA of [this gene product] [miRTarBase; PMID 21118966]
78. hsa-miR-191 targets the mRNA of [this gene product] [miRTarBase; PMID 23505378]
79. hsa-miR-92a-3p targets the mRNA of [this gene product] [miRTarBase; PMID 31545429]
80. Phosphorylation at Ser104 by CSNK2A1 [PhosphoSite]
81. Phosphorylation at Thr148 by CSNK2A1 [PhosphoSite]
82. Phosphorylation at Ser196 by CSNK2A1 [PhosphoSite]
83. Phosphorylation at Ser301 by PRKDC [PhosphoSite, REACH; PMID 34562454]; CSNK2A1 [PhosphoSite]
84. Phosphorylation at Ser378 by CSNK2A1 [HPRD, KEA, PhosphoSite, SIGNOR, phosphoELM; PMID 8662759]; CSNK2A2 [HPRD, KEA, PhosphoSite, phosphoELM; PMID 8662759]
85. Phosphorylation at Thr391 by CSNK2A1 [HPRD, KEA, PhosphoSite, SIGNOR; PMID 8662759]
86. Phosphorylation at Thr526 by CSNK2A1 [HPRD, KEA, SIGNOR; PMID 8662759]
87. Binding partners, no direction known: CCL5 [KEGG]; CDKN2A [HPRD, SPIKE; PMID 19057511]; CDKN2A [HPRD, SPIKE; PMID 19057511]; CEBPB [HPRD, Lit-BM-17; PMID 12947119, 22260630]; CREBBP [HPRD, Lit-BM-17; PMID 9806899]; EP300 [HINT, HPRD, InnateDB, Lit-BM-17; PMID 15225550, 15286281, 20018936, 20089040, 9806899]; IBSP [KEGG]; NFATC1 [InnateDB, NetPath, Wang; PMID 12560487, 19915002]; NFATC2 [HINT, HPRD, InnateDB, NetPath, Wang; PMID 12560487, 19915002]; PSMA3 [HPRD, Lit-BM-17, SPIKE; PMID 12379479, 16713569]; PTH [KEGG]; SP1 [HINT, HPRD, SPIKE; PMID 19374776, 20121949, 12569082]; SREBF2 [SPIKE; PMID 20936779]

Intercellular roles and location: intracellular
SIGNOR pathways: Leptin Signaling
NetPath pathways: Fibroblast growth factor-1 (FGF1); Gastrin; Oncostatin-M (OSM); T Cell Receptor (TCR)

Target: EGR1
Identifier: P18146
Protein name: Early growth response protein 1